Organism: Homo sapiens
Type: enzyme
EC: 2.4.3.2, 2.4.3.4, 2.4.3.6
Location: Secreted; Single-pass type II membrane protein; Golgi apparatus; Golgi stack membrane
General function: Involved in sialyltransferase activity
Specific function: It may catalyze the formation of the NeuAc-alpha-2,3-Gal-beta-1,3-GalNAc- or NeuAc-alpha-2,3-Gal-beta-1,3-GlcNAc-sequences found in terminal carbohydrate groups of glycoproteins and glycolipids. It may be involved in the biosynthesis of the sialyl Lewis X determinant. Also acts on the corresponding 1,3-galactosyl derivative.
Domains: Glyco_transf_29 (PF00777)

## Reactions
Cytidine 5'-monophosphate-N-acetylneuraminic acid + beta-D-galactosyl-1,4-N-acetyl-D-glucosaminyl-glycoprotein = Cytidine monophosphate + alpha-N-acetylneuraminyl-2,3-beta-D-galactosyl-1,4-N-acetyl-D-glucosaminyl-glycoprotein (experimental data)
CMP-N-acetylneuraminate + Lc4Cer = CMP+3'-isoLM1 (experimental data; R06153)

## Associated metabolites
Cytidine monophosphate; Cytidine 5'-monophosphate-N-acetylneuraminic acid; Ganglioside GM1 (18:1/12:0); Ganglioside GM1 (18:1/9Z-18:1); Ganglioside GM1 (18:1/16:0); Ganglioside GM1 (18:1/18:0); Ganglioside GM1 (18:1/20:0); Ganglioside GM1 (18:1/22:0); Ganglioside GM1 (d18:1/24:1(15Z)); Ganglioside GM1 (d18:1/26:1(17Z))); Ganglioside GM1 (d18:1/26:0); Ganglioside GM1 (d18:1/24:0); Ganglioside GM1 (d18:1/25:0); Ganglioside LM1

## Pathways
Glycosphingolipid biosynthesis - lacto and neolacto series (map00601); protein glycosylation

## Gene Ontology
Biological process: post-translational protein modification; protein N-linked glycosylation via asparagine; keratan sulfate biosynthetic process; O-glycan processing
Cellular component: integral to Golgi membrane; Golgi cisterna membrane; Golgi membrane; extracellular region
Component: integral to golgi membrane; intrinsic to golgi membrane; intrinsic to organelle membrane; intrinsic to membrane; membrane part; cell part
Function: catalytic activity; transferase activity; transferase activity, transferring glycosyl groups; sialyltransferase activity
Molecular function: monosialoganglioside sialyltransferase activity; beta-galactoside (CMP) alpha-2,3-sialyltransferase activity
Process: macromolecule modification; macromolecule metabolic process; protein modification process; protein amino acid glycosylation; metabolic process

## References
PMID 14702039, PMID 15489334, PMID 8557707, PMID 8288606, PMID 7901202, PMID 8611500

Protein: CMP-N-acetylneuraminate-beta-galactosamide-alpha-2,3-sialyltransferase 4 (gene ST3GAL4, UniProt Q11206, HMDBP03118, locus 11q24.2); also called Alpha 2,3-ST 4, Alpha 2,3-sialyltransferase IV, Beta-galactoside alpha-2,3-sialyltransferase 4, Gal-NAc6S, Gal-beta-1,4-GalNAc-alpha-2,3-sialyltransferase, SAT-3, SIAT4-C, ST-4, ST3Gal IV, ST3GalA.2, ST3GalIV, STZ, Sialyltransferase 4C